Organism: Homo sapiens
Source: HGNC, functional category of intercellular communication
Parent category: cell surface enzyme

Members (7):
1. ENPP1, ENPP2, ENPP3, ENPP4, ENPP5, ENPP6, ENPP7

Category: ectonucleotide phosphatase